MNXR153873: Conversion of 2-hydroxy-atorvastatin-acid to its lactone form in hepatocytes

Reaction: diphosphate + H(+) + AMP + 2-hydroxy-atorvastatin-lactone / ortho-hydroxy-atorvastatin lactone = ortho-hydroxyatorvastatin + ATP
Mass and charge balanced.
Compounds:
- diphosphate (MNXM11; chebi:33019), HO7P2, charge -3, SMILES [H]OP(=O)([O-])OP(=O)([O-])[O-]
- H(+) (MNXM1; mnx:PROTON), H, charge 1, SMILES [H+]
- AMP (MNXM728294; chebi:456215), C10H12N5O7P, charge -2, SMILES NC1=NC=NC2=C1N=CN2[C@@H]1O[C@H](COP(=O)([O-])[O-])[C@@H](O)[C@H]1O
- 2-hydroxy-atorvastatin-lactone / ortho-hydroxy-atorvastatin lactone (MNXM744413; biggM:2hatvlac), C33H33FN2O5, charge 0, SMILES CC(C)C1=C(C(=O)NC2=CC=CC=C2O)C(C2=CC=CC=C2)=C(C2=CC=C(F)C=C2)N1CCC1CC(O)CC(=O)O1
- ortho-hydroxyatorvastatin (MNXM159054; chebi:169599), C33H35FN2O6, charge 0, SMILES CC(C)C1=C(C(=O)NC2=C(O)C=CC=C2)C(C2=CC=CC=C2)=C(C2=CC=C(F)C=C2)N1CCC(O)CC(O)CC(=O)O
- ATP (MNXM3; chebi:30616), C10H12N5O13P3, charge -4, SMILES NC1=NC=NC2=C1N=CN2[C@@H]1O[C@H](COP(=O)([O-])OP(=O)([O-])OP(=O)([O-])[O-])[C@@H](O)[C@H]1O

The same reaction in each source database:
- BiGG 2HATVLAChc (Conversion of 2-hydroxy-atorvastatin-acid to its lactone form in hepatocytes): AMP C10H12N5O7P + Diphosphate + 2-hydroxy-atorvastatin-lactone / ortho-hydroxy-atorvastatin lactone = ATP C10H12N5O13P3 + 2-hydroxy-atorvastatin-acid / ortho-hydroxy-atorvastatin acid
- VMH 2HATVLAChc: ATP + 2-hydroxy-atorvastatin-acid / ortho-hydroxy-atorvastatin acid => AMP + Diphosphate + 2-hydroxy-atorvastatin-lactone / ortho-hydroxy-atorvastatin lactone
